Drug: Deptropine citrate
KEGG drug D07790

Properties:
- Formula: C23H27NO. C6H8O7
- Exact mass: 525.2363
- Mol weight: 525.59

Efficacy:
- Antiallergic, H1 receptor antagonist

Targets:
- HRH1

Pathways of the targets:
- Neuroactive ligand-receptor interaction (hsa04080)
- Inflammatory mediator regulation of TRP channels (hsa04750)

Class:
- Anti-allergic agent
- DG01557  Histamine receptor antagonist
- DG01482  Histamine receptor H1 antagonist

Classification:
- Anatomical Therapeutic Chemical (ATC) classification > R RESPIRATORY SYSTEM > R06 ANTIHISTAMINES FOR SYSTEMIC USE > R06A ANTIHISTAMINES FOR SYSTEMIC USE > R06AX Other antihistamines for systemic use > R06AX16 Deptropine
- Drug groups > Anti-allergic agent > DG01557  Histamine receptor antagonist > DG01482  Histamine receptor H1 antagonist > DG01114  Deptropine
- Target-based classification of drugs > G Protein-coupled receptors > Rhodopsin family > Histamine > HRH1

Comment:
- ATC code: R06AX16
- Chemical structure group: DG01114

Cross-references:
- CAS: 2169-75-7
- PubChem: 96024487
- LigandBox: D07790
- NIKKAJI: J300.833I
